hsa-miR-3163
Homo sapiens, miRTarBase

Content: experimentally tested microRNA to target interactions; genes are those of the organism named

Repressed targets with strong evidence (3):
- SKP2 (S-phase kinase associated protein 2): Luciferase reporter assay (site AACACAUUUUUAUAA); PMID 26482610
- MSH2 (mutS homolog 2): Immunofluorescence, Luciferase reporter assay, qRT-PCR; PMID 27862371
- MSH3 (mutS homolog 3): Immunofluorescence, Luciferase reporter assay, qRT-PCR; PMID 27862371

Weak evidence from HITS-CLIP, PMID 19536157 (6):
- PICALM (phosphatidylinositol binding clathrin assembly protein)
- EXOSC6 (exosome component 6)
- MLLT1 (MLLT1 super elongation complex subunit)
- LRP2BP (LRP2 binding protein)
- NCKAP1 (NCK associated protein 1)
- RWDD2A (RWD domain containing 2A)

Weak evidence from HITS-CLIP, PMID 21572407 (9):
SIRAL2, APOL4, PRRC2C, SULT1B1, OTUD4, ADD2, PNISR, AXL, CFAP97D1

Weak evidence from HITS-CLIP, PMID 22927820 (1):
- GPR21 (G protein-coupled receptor 21)

Weak evidence from HITS-CLIP, PMID 23313552 (7):
- AQP3 (aquaporin 3 (Gill blood group))
- HERPUD2 (HERPUD family member 2)
- MYPN (myopalladin)
- PIK3CG (phosphatidylinositol-4,5-bisphosphate 3-kinase catalytic subunit gamma)
- RPL37A (ribosomal protein L37a)
- TM4SF1 (transmembrane 4 L six family member 1)
- ZBTB7A (zinc finger and BTB domain containing 7A)

Weak evidence from HITS-CLIP, PMID 23824327 (23):
CENPL, IGSF11, ZNF582, CDON, ZWINT, ELK4, CACNG2, PCK1, MKX, MIX23, ADAMTS18, TIGD2, CD68, DUSP10, PDE12, WEE2, CHD9, PSPH, TRIP10, KLHL42, ABCC12, QTMAN, SPOP

Weak evidence from HITS-CLIP, PMID 27418678 (3):
NRP2, SNX2, TRAM2

Weak evidence from PAR-CLIP, HITS-CLIP, PMID 21572407 (2):
ACSL4, PPP2R5E

Weak evidence from PAR-CLIP, PMID 20371350 (45):
- POU2F1 (POU class 2 homeobox 1)
- ANP32A (acidic nuclear phosphoprotein 32 family member A)
- PPP3R1 (protein phosphatase 3 regulatory subunit B, alpha)
- TCERG1 (transcription elongation regulator 1)
- PANK3 (pantothenate kinase 3)
- RAC3 (Rac family small GTPase 3)
- SPIN4 (spindlin family member 4)
- NHS (NHS actin remodeling regulator)
- XPOT (exportin for tRNA)
- SSBP4 (single stranded DNA binding protein 4)
- HIPK1 (homeodomain interacting protein kinase 1)
- RBM12B (RNA binding motif protein 12B)
- PIM3 (Pim-3 proto-oncogene, serine/threonine kinase)
- HNRNPDL (heterogeneous nuclear ribonucleoprotein D like)
- LMNB1 (lamin B1)
- ORC4 (origin recognition complex subunit 4)
- PURA (purine rich element binding protein A)
- MSANTD4 (Myb/SANT DNA binding domain containing 4 with coiled-coils)
- STX7 (syntaxin 7)
- C17orf58 (chromosome 17 open reading frame 58)
- NUP50 (nucleoporin 50)
- MYLIP (myosin regulatory light chain interacting protein)
- ZNF680 (zinc finger protein 680)
- TNIP2 (TNFAIP3 interacting protein 2)
- SLC7A11 (solute carrier family 7 member 11)
- TUBB2A (tubulin beta 2A class IIa)
- NOLC1 (nucleolar and coiled-body phosphoprotein 1)
- RAB18 (RAB18, member RAS oncogene family)
- U2AF2 (U2 small nuclear RNA auxiliary factor 2)
- NFATC3 (nuclear factor of activated T cells 3)
- LMNB2 (lamin B2)
- PNMA2 (PNMA family member 2)
- REV3L (REV3 like, DNA directed polymerase zeta catalytic subunit)
- SDE2 (spliceosome associated SDE2)
- RHOB (ras homolog family member B)
- DAZAP2 (DAZ associated protein 2)
- HSD17B12 (hydroxysteroid 17-beta dehydrogenase 12)
- NOM1 (nucleolar protein with MIF4G domain 1)
- SON (SON DNA and RNA binding protein)
- DDX3X (DEAD-box helicase 3 X-linked)
- KLHL15 (kelch like family member 15)
- ZCCHC14 (zinc finger CCHC-type containing 14)
- CCNB1 (cyclin B1)
- PDCD4 (programmed cell death 4)
- TLR3 (toll like receptor 3)

Weak evidence from PAR-CLIP, PMID 21572407 (67):
- KLF13 (KLF transcription factor 13)
- FAM217B (family with sequence similarity 217 member B)
- GFPT1 (glutamine--fructose-6-phosphate transaminase 1)
- C15orf40 (chromosome 15 open reading frame 40)
- SGPP2 (sphingosine-1-phosphate phosphatase 2)
- RSL24D1 (ribosomal L24 domain containing 1)
- COCH (cochlin)
- HSPA1B (heat shock protein family A (Hsp70) member 1B)
- APOL6 (apolipoprotein L6)
- CLIP1 (CAP-Gly domain containing linker protein 1)
- RRAGC (Ras related GTP binding C)
- MORF4L1 (mortality factor 4 like 1)
- EIF5A2 (eukaryotic translation initiation factor 5A2)
- CRK (CRK proto-oncogene, adaptor protein)
- MTF2 (metal response element binding transcription factor 2)
- LRIG3 (leucine rich repeats and immunoglobulin like domains 3)
- PIGW (phosphatidylinositol glycan anchor biosynthesis class W)
- EFCAB14 (EF-hand calcium binding domain 14)
- SART3 (spliceosome associated factor 3, U4/U6 recycling protein)
- SLC39A6 (solute carrier family 39 member 6)
- USP13 (ubiquitin specific peptidase 13)
- BEND4 (BEN domain containing 4)
- SLC39A7 (solute carrier family 39 member 7)
- XKR4 (XK related 4)
- SPPL3 (signal peptide peptidase like 3)
- MED13 (mediator complex subunit 13)
- H3-5 (H3.5 histone)
- ZNF383 (zinc finger protein 383)
- RGMB (repulsive guidance molecule BMP co-receptor b)
- TRIB1 (tribbles pseudokinase 1)
- ARC (activity regulated cytoskeleton associated protein)
- CSTF2T (cleavage stimulation factor subunit 2 tau variant)
- LRRFIP2 (LRR binding FLII interacting protein 2)
- HSBP1 (heat shock factor binding protein 1)
- BTN3A3 (butyrophilin subfamily 3 member A3)
- TGIF1 (TGFB induced factor homeobox 1)
- ZC3H4 (zinc finger CCCH-type containing 4)
- RNPS1 (RNA binding protein with serine rich domain 1)
- PTBP1 (polypyrimidine tract binding protein 1)
- ZNF608 (zinc finger protein 608)
- CCND2 (cyclin D2)
- PDZD8 (PDZ domain containing 8)
- ZNF224 (zinc finger protein 224)
- SLC6A8 (solute carrier family 6 member 8)
- DCTN6 (dynactin subunit 6)
- NUMB (NUMB endocytic adaptor protein)
- SLX4 (SLX4 structure-specific endonuclease subunit)
- PAFAH1B2 (platelet activating factor acetylhydrolase 1b catalytic subunit 2)
- PTPRD (protein tyrosine phosphatase receptor type D)
- GIMAP4 (GTPase, IMAP family member 4)
- HOXA9 (homeobox A9)
- ZNF556 (zinc finger protein 556)
- CBX3 (chromobox 3)
- APIP (APAF1 interacting protein)
- TLE3 (TLE family member 3, transcriptional corepressor)
- TRIAP1 (TP53 regulated inhibitor of apoptosis 1)
- ZNF860 (zinc finger protein 860)
- REL (REL proto-oncogene, NF-kB subunit)
- RRAGD (Ras related GTP binding D)
- PNRC2 (proline rich nuclear receptor coactivator 2)
- USP28 (ubiquitin specific peptidase 28)
- GOLIM4 (golgi integral membrane protein 4)
- CHIC1 (cysteine rich hydrophobic domain 1)
- ATG14 (autophagy related 14)
- LIN28B (lin-28 RNA binding posttranscriptional regulator B)
- RELCH (RAB11 binding and LisH domain, coiled-coil and HEAT repeat containing)
- RUNX1T1 (RUNX1 partner transcriptional co-repressor 1)

Weak evidence from PAR-CLIP, PMID 22012620 (35):
LRIG2, NOL11, PAK2, AVPI1, C4orf17, ELK3, INIP, HIVEP1, G6PC1, ZNF253, TXNDC16, TMEM131L, C17orf75, DGKH, LMOD2, ISLR2, MEAF6, WIPF2, EEIG2, HAS3, GARIN1A, EFNB2, TMLHE, PARD6B, TBL1X,
SCML2, NSUN7, DLC1, CSNK2A1, POLR3K, PFN1, USP51, ATRNL1, POU5F1B, ZNF223

Weak evidence from PAR-CLIP, PMID 22100165 (42):
- MSI2 (musashi RNA binding protein 2)
- ZFAND4 (zinc finger AN1-type containing 4)
- CMSS1 (cms1 ribosomal small subunit homolog)
- INTS8 (integrator complex subunit 8)
- ANP32B (acidic nuclear phosphoprotein 32 family member B)
- PHIP (PHIP subunit of CUL4-Ring ligase complex)
- KL (klotho)
- FRS2 (fibroblast growth factor receptor substrate 2)
- ARGFX (arginine-fifty homeobox)
- MTX3 (metaxin 3)
- HMGN4 (high mobility group nucleosomal binding domain 4)
- BRMS1L (BRMS1 like transcriptional repressor)
- LYSET (lysosomal enzyme trafficking factor)
- ARHGAP29 (Rho GTPase activating protein 29)
- TMX1 (thioredoxin related transmembrane protein 1)
- TPCN2 (two pore segment channel 2)
- HSPA14 (heat shock protein family A (Hsp70) member 14)
- RHEBP1 (RHEB pseudogene 1)
- TRAF6 (TNF receptor associated factor 6)
- CLIC4 (CLIC family member 4)
- CWC27 (CWC27 spliceosome associated cyclophilin)
- PALM2AKAP2 (PALM2 and AKAP2 fusion)
- IMP3 (IMP U3 small nucleolar ribonucleoprotein 3)
- AADAC (arylacetamide deacetylase)
- DSCC1 (DNA replication and sister chromatid cohesion 1)
- FCHO2 (FCH and mu domain containing endocytic adaptor 2)
- ARSK (arylsulfatase family member K)
- NECTIN3 (nectin cell adhesion molecule 3)
- CNKSR3 (CNKSR family member 3)
- SMC3 (structural maintenance of chromosomes 3)
- WDR35 (WD repeat domain 35)
- ATAD5 (ATPase family AAA domain containing 5)
- MAPK8 (mitogen-activated protein kinase 8)
- LNPK (lunapark, ER junction formation factor)
- TRMT5 (tRNA methyltransferase 5)
- IPPK (inositol-pentakisphosphate 2-kinase)
- ELAVL4 (ELAV like RNA binding protein 4)
- HMGN2 (high mobility group nucleosomal binding domain 2)
- ATAD2 (ATPase family AAA domain containing 2)
- ST8SIA5 (ST8 alpha-N-acetyl-neuraminide alpha-2,8-sialyltransferase 5)
- CHML (CHM like Rab escort protein)
- GABRB3 (gamma-aminobutyric acid type A receptor subunit beta3)

Weak evidence from PAR-CLIP, PMID 22291592 (2):
GCK PTMA

Weak evidence from PAR-CLIP, PMID 23446348 (54):
DEPDC1, PRDX3, ZIC5, LARP1, ATP13A3, ZNF609, GLRX2, COPS8, BTG3, TMED7, SEPTIN2, ARL5B, CDCA4, EMC7, EFHC1, HMGXB4, NRIP1, C1orf50, GAN, RAB3B, CABP4, ETV6, MRGBP, MYBL1, MYBPC1,
TRPM6, USP6NL, CUL2, PCGF2, TENT4B, SCIN, TBCEL, ZNF264, ITPRIPL2, METAP2, STMN1, AJAP1, ELF2, KIF23, PFKP, KLF7, SENP3, H3-3B, TMCO1, ID4, CALM1, HNRNPUL1, YWHAZ, ARSJ, WDR76,
NUFIP2, OSBPL3, RNF11, ACER3

Weak evidence from PAR-CLIP, PMID 23592263 (29):
BBX, BTBD3, BTF3L4, CCNT2, CPEB2, CTTN, DUSP7, FOXB1, GPBP1L1, GRK2, HNRNPU, IGF1R, IRAG1, ITPR1, KDELR1, KLHL11, PPIL4, RO60, SOX4, TCIM, THBS1, TM9SF3, TNRC6A, TYRP1, UBN2,
VEGFA, VGLL4, WEE1, ZFHX3

Weak evidence from PAR-CLIP, PMID 24398324 (5):
E2F7, POM121C, RBFOX2, RPSA2, ZNF606

Weak evidence from PAR-CLIP, PMID 26701625 (4):
- CGN (cingulin)
- PLEKHA6 (pleckstrin homology domain containing A6)
- PRRC2B (proline rich coiled-coil 2B)
- RGP1 (RGP1 partner of RAB6A GEF complex)

Weak evidence from PAR-CLIP, PMID 27292025 (5):
DTWD1 NBPF11 AGAP9 GINS2 TPM3
